Dync1i1 (MGI:MGI:107743)
GO-CAM causal activity model. Organism: Mus musculus.

Annotated activities:
- Dync1i1 has dynein light chain binding; input Dynlt1 [PMID 11148215]
- Dync1i1 has dynein light chain binding; input Dynll1 [PMID 11148215]
- Dync1i1 has protein binding; input Pafah1b1; occurs in osteoclast [PMID 22073305]
- Dync1i1 has protein binding; input Frrs1l [PMID 29276473]
- Dync1i1 has spectrin binding [PMID 23704327]